Candidate Homo sapiens genes, from OCR of the figure and alias matching: ARHGEF2, RASA1, ROCK2, ROCK1

Caption: Effect of heparin on the GEF-H1/RhoA/ROCK/p27 signaling pathway in inhibition of PASMC proliferation. Under normal physiopathological condition, the GEF-H1/RhoA/ROCK/p27 signaling pathway regulates a variety of cellular functions, including cell proliferation. Growth stimulus, including hypoxia, can stimulate GEF-H1 activity, which catalyzes the change of GDP for GTP to generate GTP-RhoA. GTP-RhoA consequently activates its downstream effecter, ROCK, and then ROCK degrades p27, which eventually results in PASMC proliferation and development of pulmonary hypertension. Heparin inhibits PASMC proliferation and hypoxic pulmonary hypertension through inhibiting GEF-H1, which results in a decrease in GTP-RhoA and ROCK. The decrease in ROCK attenuates degradation of p27, which then results in an increase in p27. Dashed arrows, growth stimulation; solid arrows, heparin treatment.
Paper: Heparin Inhibits Pulmonary Artery Smooth Muscle Cell Proliferation through Guanine Nucleotide Exchange Factor–H1/RhoA/Rho Kinase/p27. Lunyin Yu, et al. Am J Respir Cell Mol Biol. 2011 Apr;44(4):524-530. PMC3095924, Figure 6
Pathway figure: Effect of heparin on the GEF-H1/RhoA/ROCK/p27 signaling pathway in inhibition of PASMC proliferation
